vanadium chloroperoxidase
KEGG ortholog K17990
Symbol: VCPO
EC: 1.11.1.10

Functional classification:
  KEGG Orthology (KO) > Not Included in Pathway or Brite > Unclassified: metabolism > Enzymes with EC numbers
  Enzymes > 1. Oxidoreductases > 1.11  Acting on a peroxide as acceptor > 1.11.1  Peroxidases > 1.11.1.10  chloride peroxidase

Cross-references:
  GO: 0016691

References:
  Simons BH et al. Primary structure and characterization of the vanadium chloroperoxidase from the fungus Curvularia inaequalis. Eur J Biochem 229:566-74 (1995) PMID:7744081
